A KEGG ortholog group

Pathways
p53 signaling pathway (map04115)
Hippo signaling pathway (map04390)
Neurotrophin signaling pathway (map04722)
Measles (map05162)

Diseases
Primary ciliary dyskinesia (H00564)

Functional classification
KEGG Orthology (KO) > Brite Hierarchies > Protein families: genetic information processing > Transcription factors
Transcription factors > Eukaryotic type > beta-Scaffold factors with minor groove contacts > p53

The ortholog described above: tumor protein p73
KEGG ortholog K10148
Symbol: TP73

Genes in model organisms
Homo sapiens (human): TP73
Mus musculus (house mouse): Trp73
Rattus norvegicus (rat): Tp73
Danio rerio (zebrafish): tp73

References
Grob TJ et al. Human delta Np73 regulates a dominant negative feedback loop for TAp73 and p53. Cell Death Differ 8:1213-23 (2001) doi:10.1038/sj.cdd.4400962
Kaghad M et al. Monoallelically expressed gene related to p53 at 1p36, a region frequently deleted in neuroblastoma and other human cancers. Cell 90:809-19 (1997) PMID:9288759
